MNXR196878: reaction in the MetaNetX namespace

Reaction: 3beta-hydroxy-9beta-pimara-7,15-dien-19,6beta-olide = 6beta-hydroxy-syn-pimaradiene
Not balanced or not checked.

The same reaction in each source database:
- ModelSEED rxn46405: 6beta-hydroxy-9beta-pimara-7,15-diene = 3beta-Hydroxy-9beta-pimara-7,15-diene-19,6beta-olide
